MADD (MAP-kinase activating death domain)
Signalling relations curated in SPIKE. Organism: Homo sapiens.

- Upstream: PIDD1 regulates (effect not stated) MADD by physical interaction [Telliez 2000, PMID 10825539]
- Upstream: JNK activates (+) MADD by phosphorylation [Harper SJ 2001, PMID 11369511]
- Interacts with: PIDD1 (IP) [PMID 10825539]; TNFRSF1A [PMID 12517920]; YWHAZ (Y2H) [PMID 20936779]; PTPRN (Y2H) [PMID 16273344]